Reaction: adenosine 3',5'-bisphosphate + H(+) + 6-O-sulfo-beta-D-galactosyl-(1<->1)-sphing-4-enine = 3'-phosphoadenylyl sulfate + beta-D-galactosyl-(1<->1)-sphing-4-enine
Mass and charge balanced.

The same reaction in each source database:
- BiGG: H+ + Adenosine 3',5'-bisphosphate + Psychosine sulfate = 3'-Phosphoadenylyl sulfate + Psychosine(1+); Galactosylsphingosine
- KEGG: 3'-Phosphoadenylyl sulfate + Psychosine <=> Adenosine 3',5'-bisphosphate + Psychosine sulfate
- MetaCyc: 3'-phosphoadenylyl-sulfate + 1-O-beta-D-galactosylsphingosine => adenosine 3',5'-bisphosphate + psychosine sulfate + H+
- Rhea: beta-D-galactosyl-(1<->1)-sphing-4-enine + 3'-phosphoadenylyl sulfate = 6-O-sulfo-beta-D-galactosyl-(1<->1)-sphing-4-enine + adenosine 3',5'-bisphosphate + H(+)
- ModelSEED: 3-phosphoadenylylsulfate + Psychosine = Adenosine 3-5-bisphosphate + H+ + Psychosine sulfate
- VMH: Phosphoadenosine phosphosulfate + psychosine(1+) => h + adenosine 3,5-bismonophosphate(4-) + Psychosine sulfate

Names: RE2718; 3'-phosphoadenylylsulfate:galactosylsphingosine sulfotransferase; 3'-Phosphoadenylylsulfate:galactosylsphingosine sulfotransferase; 3'-phosphoadenosine 5'-phosphosulfate-psychosine sulphotransferase; 3'-phosphoadenylyl-sulfate:galactosylsphingosine sulfotransferase; PAPS:psychosine sulphotransferase; R03700; psychosine sulfotransferase
EC numbers: 2.8.2.13 (psychosine sulfotransferase)
Source identifiers: BiGG RE2718C, BiGG RE2718G, KEGG R03700, MetaCyc PSYCHOSINE-SULFOTRANSFERASE-RXN, Rhea 14137, ModelSEED rxn02628, VMH RE2718C, VMH RE2718G
MetaNetX MNXR188792
